# RFX1 regulon

Organism: Candida albicans SC5314
Source: YEASTRACT+
Targets: 474 genes: 0 with DNA binding evidence, 474 with expression evidence, 0 with both
Sign: positive means that the factor raises the gene's expression

RNA-seq analysis - WT vs TF Deletion (indirect evidence; PMID 38183361). Strain JCP-978. Condition: Cells grown on YP maltose agar (yeast extract + peptone + maltose as sole carbon source) at 30°C. Growth duration: 48 h. Genes negatively regulated (270):
AAF1, ACB1, ACP1, AHP1, ALG9, ARA1, ASR3, ATO9, ATP18, ATP9, BLP1, BMT1, BMT4, BRG1, BUD7, C1_00090W_A, C1_00370W_A, C1_00700W_A, C1_01090C_A, C1_02300W_A, C1_02500W_A, C1_03660W_A, C1_03870C_A, C1_04110W_A, C1_04120C_A,
C1_04180W_A, C1_04590W_A, C1_05180C_A, C1_05190C_A, C1_05790W_A, C1_05900W_A, C1_06350W_A, C1_06640C_A, C1_06870C_A, C1_07060C_A, C1_07450W_A, C1_07920W_A, C1_08770W_A, C1_08920W_A, C1_08930C_A, C1_09770W_A, C1_10120C_A, C1_10170W_A, C1_11320C_A, C1_11880W_A, C1_12530C_A, MMS2, C1_13190W_A, C1_13650C_A, C1_13790C_A,
LSM5, C1_14480W_A, C2_00760C_A, C2_01250W_A, C2_01440C_A, C2_01910W_A, C2_03110W_A, SMX2, SNF6, C2_04770W_A, C2_05410W_A, C2_05480C_A, ECS2, C2_06570C_A, C2_06620W_A, C2_06630C_A, C2_06660W_A, C2_08260W_A, C2_08900W_A, C2_09290W_A, C2_10200W_A, C2_10650W_A, C2_10800W_A, C2_10830W_A, C3_01720C_A,
C3_01780C_A, YSY6, C3_02890C_A, C3_03920W_A, C3_04450C_A, C3_06750W_A, C3_06990W_A, C3_07580W_A, C3_07820W_A, C4_01860C_A, C4_02340W_A, C4_02510W_A, C4_02650C_A, C4_02740W_A, C4_03040W_A, C4_03400W_A, C4_03500C_A, C4_03580W_A, C4_03960W_A, HUB1, C4_05820W_A, C4_06180C_A, SEM1, C5_00120W_A, C5_01900C_A,
C5_02390C_A, C5_02560C_A, C5_02580W_A, C5_02850W_A, C5_03300C_A, C5_03560W_A, C5_03740W_A, C5_03850W_A, C5_03930C_A, C5_03940C_A, C5_03960W_A, C5_04860C_A, C5_04940W_A, C5_04960W_A, C6_00120W_A, NUO3, GPX31, C6_01120C_A, C6_01300W_A, C6_01370W_A, PMP1, C6_02620C_A, C6_03130W_A, C6_03370W_A, C6_04180W_A,
C6_04250W_A, C6_04280W_A, C7_00770W_A, GDA100, C7_01160C_A, C7_01440W_A, MCP1, C7_02290W_A, LSM4, C7_03460W_A, C7_03500W_A, CDC28, CDC43, CEK1, CNB1, COI1, COX5, COX7, COX9, CPA1, CRG1, CR_00910W_A, CR_01260W_A, CR_01280C_A, CR_01300W_A,
CR_02060W_A, CR_02380C_A, CR_02470W_A, CR_02660C_A, CR_02880W_A, VHT1, CR_03300C_A, CR_04650W_A, CR_04750W_A, CR_05030W_A, CR_05150W_A, CR_05310W_A, CR_05330W_A, CR_05680C_A, CR_06570C_A, CR_06600C_A, CR_07680C_A, CR_07840C_A, CR_08260C_A, CR_08480C_A, CR_09060W_A, CR_09070C_A, CR_09140C_A, CR_09610C_A, CR_10040W_A,
CSO99, CUP1, CYB5, DAP1, DCK1, DPM3, DRE2, DSE1, ECE1, ERG11, ERG2, FGR17, FGR6-1, GCV3, HAM1, HEM14, HET1, HGT12, HGT3, HHT1, BIO5, HSK3, HSP31, HWP1, HXK2,
IFR2, IPK1, IRO1, ISY1, LSM6, LSP1, MAE1, MNT3, MRPL33, NBP2, NHP6A, NOP10, OPT1, PEX11, PHO113, PLB3, PRC2, PRP39, PUT1, QCR7, QCR8, QCR9, RBP1, RBR3, RBT1,
RDN25, RDN5, RPB8, RPC10, RPC19, RPF2, RPL17B, RPL27A, RPL29, RPL30, RPL35, RPL39, RPS21B, RPS27, RPS30, RRNL, RRNS, SEC62, SHE3, SMC1, SMD2, SMT3, SNR6, SOD1, SPC98,
SRR1, TAR1, TGL99, TLG2, TLO16, TOA2, TOM22, TOM7, TOM70, TRP3, TSA1B, TVP18, UME6, URE2, WH11, YCP4, YKE2, ZWF1, tE(UUC)1, tR(ACG)2

RNA-seq analysis - WT vs TF Deletion (indirect evidence; PMID 38183361). Strain JCP-978. Condition: Cells grown on YP maltose agar (yeast extract + peptone + maltose as sole carbon source) at 30°C. Growth duration: 48 h. Genes positively regulated (204):
ABC1, ADAEC, ADH2, ADO1, AGE2, AMO1, AOX2, ASM3, ASN1, AUR1, BUD22, C1_00630W_A, C1_03460C_A, C1_03600W_A, C1_04600C_A, C1_04840C_A, C1_04940C_A, C1_05520W_A, C1_05540C_A, C1_07470C_A, C1_07570C_A, C1_08140W_A, C1_08630W_A, C1_10250C_A, C1_11720W_A,
C1_11930W_A, C1_12040W_A, C1_12440W_A, C1_13250W_A, C1_13820C_A, RSC8, C2_00410C_A, C2_00730C_A, C2_00790C_A, C2_01050W_A, C2_02140C_A, C2_05910W_A, C2_06890C_A, C2_06990W_A, C2_07690W_A, PPR11, C2_10680W_A, C3_00520W_A, C3_01260C_A, C3_02030W_A, C3_02870C_A, C3_04870W_A, C3_05320W_A, C3_06110C_A, C3_06700C_A,
C3_06950W_A, C3_07370W_A, C3_07390C_A, C3_07430W_A, C3_07670W_A, C4_00690C_A, C4_01930C_A, HQD2, C4_05080C_A, C4_06910W_A, C4_06940C_A, C5_01220W_A, C5_03510C_A, C5_04710W_A, C5_04980W_A, C5_05180W_A, AIP5, C6_00920W_A, C6_02020C_A, C6_02190C_A, C6_02690C_A, C6_03070C_A, C6_03440W_A, C7_01020C_A, C7_02110W_A,
C7_02260W_A, C7_02280W_A, C7_02420C_A, C7_03200C_A, C7_03310W_A, CAP1, CDR1, CDR2, CR_00040C_A, CR_00650W_A, CR_01370C_A, CR_01600C_A, CR_01950W_A, FRK1, CR_02590C_A, CR_02930W_A, CR_03000C_A, CR_03200C_A, CR_03220C_A, CR_03400W_A, CR_03620C_A, CR_03940W_A, CR_04110W_A, CR_04170W_A, CR_04310C_A,
CR_04330W_A, CR_04350C_A, CR_04680C_A, CR_05210W_A, CR_06060W_A, CR_06380C_A, CR_07030C_A, CR_10170C_A, CR_10420W_A, CR_10470C_A, CTA26, DAG7, DBP2, DCR1, ENA2, ERG25, ERG26, ERO1, FAA2, FAD1, FET31, FET34, FGR13, FGR14, FRE10,
GAC2, GAL4, GEF2, GIT1, GSC1, GUT1, GUT2, HAP41, HAP5, HCA4, HCM1, HXT5, HYM1, IDP2, IFF3, IFF6, IFF9, JIP5, KGD1, KRE1, LAP3, LAS1, LEU5, LIP5, LYS22,
MCT1, MED4, MET3, MET6, MGE1, MNN22, MRPL40, MTO1, NDE1, NOP13, NOP4, NRP1, PAN6, PES1, PGA13, PGA28, PGA34, PHO84, PHO89, PIR1, PMA1, PRN4, PRP13, PSO2, RAD53,
RFX1, RIM101, SFL1, SHY1, SKN2, SKO1, KER1, SLP2, SLY41, SMM1, SNG3, SNG4, SOL1, SPO22, SRP40, TAF4, TFA1, TIM23, TIM54, TOK1, TOP1, TPO3, TRY6, TYE7, UBI4,
VAN1, VTC3, YOX1, ZCF1

Systematic name: CR_06110C_A
Product: Rfx1p
